gpr56 114 64 112 7tm b
Organism: Homo sapiens
Source: HPMR, functional category of intercellular communication
Parent category: receptor

Members (5):
1. ADGRG1, ADGRG2, ADGRG4, ADGRG5, ADGRG6